Alternate Carbon Metabolism in Escherichia coli SE11 (part 2 of 2)
Subsystem of iECSE_1348, a genome-scale metabolic model of Escherichia coli SE11. It holds 199 reactions and 178 genes.

- Cis-3-(3-carboxyethenyl)-3,5-cyclohexadiene-1,2-diol + Nicotinamide adenine dinucleotide → 2,3-dihydroxicinnamic acid + H+ + Nicotinamide adenine dinucleotide - reduced in the cytosol. 2,3-dihydroxycinnamate dehydrogenase (EC 1.3.1.87), encoded by ECSE_2828. Rhea 25068, 25067; KEGG R06785; MetaNetX MNXR97378.
- Cytidine + H2O → Cytosine + D-Ribose in the cytosol. Cytidine hydrolase (EC 3.2.2.3, 3.2.2.8), encoded by ECSE_2430 or ECSE_0721 or ECSE_0028. Rhea 27958, 27959; KEGG R02137; MetaNetX MNXR97040.
- 2,3-diaminopropionate + H2O → 2 Ammonium + Pyruvate in the cytosol. 2,3-diaminopropionate amonnia lyase (EC 4.3.1.15), encoded by ECSE_3135. Rhea 22085, 22087; KEGG R00195; MetaNetX MNXR97138.
- Diacetylchitobiose-6-phosphate + H2O → N-Acetyl-D-glucosamine 6-phosphate + N-Acetyl-D-glucosamine in the cytosol. Diacetylchitobiose-6-phosphate hydrolase, encoded by ECSE_1904. MetaNetX MNXR96671.
- D-tartrate → H2O + Oxaloacetate in the cytosol. D(-)-tartrate dehydratase (EC 4.2.1.81), encoded by ECSE_1733. Rhea 18289, 18291; KEGG R00340; MetaNetX MNXR97802.
- L-Fucose ⇌ L-fuculose in the cytosol. L-fucose isomerase (EC 5.3.1.3), encoded by ECSE_3062. MetaNetX MNXR99468.
- ATP + L-fuculose → ADP + L-Fuculose 1-phosphate + H+ in the cytosol. L-fuculokinase (EC 2.7.1.51), encoded by ECSE_3063. Rhea 12376, 12378; KEGG R03241; MetaNetX MNXR99469.
- ATP + D-Fructose 1-phosphate → ADP + D-Fructose 1,6-bisphosphate + H+ in the cytosol. Fructose-1-phosphate kinase (EC 2.7.1.56), encoded by ECSE_2436. Rhea 14216, 14213; MetaNetX MNXR99652.
- Psicoselysine ⇌ Fructoselysine in the cytosol. Fructoselysine 3-epimerase, encoded by ECSE_3634. Rhea 28391, 28390; MetaNetX MNXR99654.
- ATP + Fructoselysine → ADP + Fructoselysine Phosphate + H+ in the cytosol. Fructoselysine Kinase, encoded by ECSE_3635. MetaNetX MNXR99655.
- Glycerol 2-phosphate + H2O → Glycerol + Phosphate in the cytosol. Glycerol-2-phosphate phosphatase (EC 3.1.3.19), encoded by ECSE_2820. Rhea 13106, 13108; KEGG R01043; MetaNetX MNXR99852.
- Glycerol 2-phosphate + H2O → Glycerol + Phosphate in the periplasm. Glycerol 2-phosphate phosphatase (periplasmic) (EC 3.1.3.19), encoded by ECSE_4349. Rhea 13106, 13108; KEGG R01043; MetaNetX MNXR99852.
- D-Galactarate → 5-Dehydro-4-deoxy-D-glucarate + H2O in the cytosol. Galactarate dehydratase (EC 4.2.1.42), encoded by ECSE_3412. Rhea 16008, 16006; KEGG R05608; MetaNetX MNXR99955.
- 5-Dehydro-4-deoxy-D-glucarate → 2-Hydroxy-3-oxopropanoate + Pyruvate in the cytosol. 5-dehydro-4-deoxyglucarate aldolase (EC 4.1.2.20), encoded by ECSE_3410. Rhea 27727, 27726; KEGG R02754; MetaNetX MNXR100219.
- Hydroxypyruvate ⇌ 2-Hydroxy-3-oxopropanoate in the cytosol. Hydroxypyruvate isomerase (EC 5.3.1.22), encoded by ECSE_0534. Rhea 11955, 11954; KEGG R01394; MetaNetX MNXR100692.
- 2-Hydroxy-3-oxopropanoate + H+ + Nicotinamide adenine dinucleotide - reduced ⇌ (R)-Glycerate + Nicotinamide adenine dinucleotide in the cytosol. Tartronate semialdehyde reductase (EC 1.1.1.60), encoded by ECSE_0535 or ECSE_3409. Rhea 18846, 18845; KEGG R01745; MetaNetX MNXR100682.
- L-Galactonate + Nicotinamide adenine dinucleotide → H+ + Nicotinamide adenine dinucleotide - reduced + D-Tagaturonate in the cytosol. L-galactonate oxidoreductase (EC 1.1.1.), encoded by ECSE_4634. Rhea 30184, 30186; MetaNetX MNXR99956.
- D-Galacturonate ⇌ D-Tagaturonate in the cytosol. Glucuronate isomerase (D-galacturonate) (EC 5.3.1.12), encoded by ECSE_3373. KEGG R01983; MetaNetX MNXR100469.
- D-Altronate + Nicotinamide adenine dinucleotide ⇌ H+ + Nicotinamide adenine dinucleotide - reduced + D-Tagaturonate in the cytosol. Tagaturonate reductase (EC 1.1.1.58), encoded by ECSE_1611. Rhea 17816, 17814; KEGG R02555; MetaNetX MNXR104710.
- D-Galactonate → 2-Dehydro-3-deoxy-D-galactonate + H2O in the cytosol. Galactonate dehydratase (EC 4.2.1.140, 4.2.1.6), encoded by ECSE_3978. Rhea 18651, 18652; KEGG R03033; MetaNetX MNXR99957.
- 2-Dehydro-3-deoxy-D-galactonate + ATP → 2-Dehydro-3-deoxy-D-galactonate 6-phosphate + ADP + H+ in the cytosol. 2-dehydro-3-deoxygalactonokinase (EC 2.7.1.58, 2.7.1.178), encoded by ECSE_3980. Rhea 16527, 16525; KEGG R03387; MetaNetX MNXR97213.
- D-Glucarate → 5-Dehydro-4-deoxy-D-glucarate + H2O in the cytosol. Glucarate dehydratase (EC 4.2.1.40), encoded by ECSE_3046 or ECSE_3045. Rhea 14574, 14576; KEGG R02752; MetaNetX MNXR100220.
- Beta D-Galactose → D-Galactose in the periplasm. Aldose-1-epimerase (EC 5.1.3.3), encoded by ECSE_0809. Rhea 28677, 28675; MetaNetX MNXR99987.
- H2O + Melibiose → D-Galactose + D-Glucose in the cytosol. A-galactosidase (melibiose) (EC 3.2.1.22), encoded by ECSE_4417. MetaNetX MNXR138470.
- ATP + D-Galactose ⇌ ADP + Alpha-D-Galactose 1-phosphate + H+ in the cytosol. Galactokinase (EC 2.7.1.6), encoded by ECSE_2319 or ECSE_0810. Rhea 13556, 13554; KEGG R01092; MetaNetX MNXR99985.
- Galactitol 1-phosphate + Nicotinamide adenine dinucleotide ⇌ H+ + Nicotinamide adenine dinucleotide - reduced + D-Tagatose 6-phosphate in the cytosol. Galactitol-1-phosphate dehydrogenase (EC 1.1.1.251), encoded by ECSE_2360. KEGG R05571; MetaNetX MNXR100275.
- ATP + D-Tagatose 6-phosphate → ADP + H+ + D-Tagatose 1,6-biphosphate in the cytosol. Phosphofructokinase (EC 2.7.1.11, 2.7.1.144, 2.7.1.56), encoded by ECSE_4204. Rhea 12420, 12421; KEGG R03236; MetaNetX MNXR102509.
- 6,7-Dihydropteridine + 3 H+ + Nicotinamide adenine dinucleotide phosphate - reduced → Nicotinamide adenine dinucleotide phosphate + 5,6,7,8-tetrahydropteridine in the cytosol. Dihydropteridine reductase (EC 1.5.1.34), encoded by ECSE_0642. Rhea 17867, 17866; KEGG R07355; MetaNetX MNXR97443. Closed in the default model.
- 6,7-Dihydropteridine + 3 H+ + Nicotinamide adenine dinucleotide - reduced → Nicotinamide adenine dinucleotide + 5,6,7,8-tetrahydropteridine in the cytosol. Dihydropteridine reductase (NADH) (EC 1.5.1.34), encoded by ECSE_0642. Rhea 17871, 17869; KEGG R07354; MetaNetX MNXR97444. Closed in the default model.
- D-Glucuronate ⇌ D-Fructuronate in the cytosol. Glucuronate isomerase (D-glucuronate) (EC 5.3.1.12), encoded by ECSE_3373. Rhea 13051, 13050; KEGG R01482; MetaNetX MNXR100468.
- D-Mannonate + Nicotinamide adenine dinucleotide ⇌ D-Fructuronate + H+ + Nicotinamide adenine dinucleotide - reduced in the cytosol. Mannonate oxidoreductase (EC 1.1.1.57), encoded by ECSE_4596. Rhea 15729, 15732; KEGG R02454; MetaNetX MNXR101389.
- 2,5-diketo-D-gluconate + H+ + Nicotinamide adenine dinucleotide phosphate - reduced → 2-Dehydro-L-gulonate + Nicotinamide adenine dinucleotide phosphate in the cytosol. 2,5-diketo-D-gluconate reductase, encoded by ECSE_0203 or ECSE_3296. MetaNetX MNXR97489.
- 2-Dehydro-L-gulonate + H+ + Nicotinamide adenine dinucleotide - reduced → D-Gluconate + Nicotinamide adenine dinucleotide in the cytosol. 2-Dehydro-L-gulonate reductase to gluconate (NADH), encoded by ECSE_3826. MetaNetX MNXR94785.
- ATP + D-Gluconate → 6-Phospho-D-gluconate + ADP + H+ in the cytosol. Gluconokinase (EC 2.7.1.12), encoded by ECSE_3705. Rhea 19434, 19436; KEGG R01737; MetaNetX MNXR100390.
- 2-Dehydro-L-gulonate + H+ + Nicotinamide adenine dinucleotide phosphate - reduced → D-Gluconate + Nicotinamide adenine dinucleotide phosphate in the cytosol. 2-Dehydro-L-gulonate reductase to gluconate (NADPH), encoded by ECSE_3826. MetaNetX MNXR94786.
- 2-Dehydro-L-gulonate + H+ + Nicotinamide adenine dinucleotide - reduced → L-Idonate + Nicotinamide adenine dinucleotide in the cytosol. 2-dehydro-L-gulonate reductase (NADH), encoded by ECSE_3826. MetaNetX MNXR94787.
- 2-Dehydro-L-gulonate + H+ + Nicotinamide adenine dinucleotide phosphate - reduced → L-Idonate + Nicotinamide adenine dinucleotide phosphate in the cytosol. 2-dehydro-L-gulonate reductase (NADPH), encoded by ECSE_3826. MetaNetX MNXR94788.
- 2,5-diketo-D-gluconate + H+ + Nicotinamide adenine dinucleotide - reduced → 5-Dehydro-D-gluconate + Nicotinamide adenine dinucleotide in the cytosol. 2,5-diketo-D-gluconate reductase (NADH), encoded by ECSE_3826. Rhea 30103, 30105; MetaNetX MNXR97490.
- H+ + Hydroxypyruvate + Nicotinamide adenine dinucleotide - reduced → (R)-Glycerate + Nicotinamide adenine dinucleotide in the cytosol. Hydroxypyruvate reductase (NADH) (EC 1.1.1.26, 1.1.1.29, 1.1.1.81), encoded by ECSE_1095 or ECSE_3826. Rhea 17906, 17907; KEGG R01388; MetaNetX MNXR100325.
- H+ + Hydroxypyruvate + Nicotinamide adenine dinucleotide phosphate - reduced → (R)-Glycerate + Nicotinamide adenine dinucleotide phosphate in the cytosol. Hydroxypyruvate reductase (NADPH) (EC 1.1.1.79, 1.1.1.81), encoded by ECSE_1095 or ECSE_3826. Rhea 18660, 18659; KEGG R01392; MetaNetX MNXR100336.
- 2,5-diketo-D-gluconate + H+ + Nicotinamide adenine dinucleotide phosphate - reduced → 5-Dehydro-D-gluconate + Nicotinamide adenine dinucleotide phosphate in the cytosol. 2,5-diketo-D-gluconate reductase (NADPH) (EC 1.1.1.215), encoded by ECSE_3826. Rhea 27637, 27635; KEGG R08879; MetaNetX MNXR97491.
- H2O + Lactose → D-Galactose + D-Glucose in the cytosol. B-galactosidase (EC 3.2.1.23, 3.2.1.108), encoded by ECSE_0369. Rhea 10077, 10078; KEGG R06114, R01100; MetaNetX MNXR101000.
- H2O + Lactose → D-Galactose + D-Glucose in the periplasm. B-galactosidase (EC 3.2.1.23, 3.2.1.108), encoded by ECSE_2400. Rhea 10077, 10078; KEGG R06114, R01100; MetaNetX MNXR101000.
- L-Lyxose → L-Xylulose in the cytosol. Lyxose isomerase (EC 5.3.1.-), encoded by ECSE_4191. KEGG R01906; MetaNetX MNXR138561.
- ATP + L-Xylulose → ADP + H+ + L-Xylulose 5-phosphate in the cytosol. L-xylulokinase (EC 2.7.1.53), encoded by ECSE_0063 or ECSE_3856. Rhea 18871, 18872; KEGG R01901; MetaNetX MNXR138925.
- D-Malate + Nicotinamide adenine dinucleotide → CO2 + Nicotinamide adenine dinucleotide - reduced + Pyruvate in the cytosol. Malate decarboxylating oxidoreductase (decarboxylating) (EC 1.1.1.83), encoded by ECSE_1974. Rhea 18366, 18365; KEGG R00215; MetaNetX MNXR101339.
- H2O + 2(alpha-D-Mannosyl-6-phosphate)-D-glycerate → (R)-Glycerate + D-Mannose 6-phosphate in the cytosol. 2-O-alpha-mannosyl-6-phosphate-D-glycerate hydrolase (EC 3.2.1.170), encoded by ECSE_0791. KEGG R09645; MetaNetX MNXR101397.
- H2O + D-Mannose 6-phosphate → D-Mannose + Phosphate in the cytosol. Mannose 6-phosphate phosphatase, encoded by ECSE_0880. Rhea 28556, 28557; MetaNetX MNXR101671.
- ATP + D-Mannose → ADP + H+ + D-Mannose 6-phosphate in the cytosol. Hexokinase (D-mannose:ATP) (EC 2.7.1.1, 2.7.1.7), no gene assigned. Rhea 11028, 11030; KEGG R01326; MetaNetX MNXR95795.
- D-Mannose 1-phosphate ⇌ D-Mannose 6-phosphate in the cytosol. Phosphomannomutase (EC 5.4.2.8), encoded by ECSE_2322. Rhea 11141, 11143; KEGG R01818; MetaNetX MNXR101729.
- 2,3-Dioxo-L-gulonate + H+ + Nicotinamide adenine dinucleotide - reduced → 3-Dehydro-L-gulonate + Nicotinamide adenine dinucleotide in the cytosol. 2,3 dioxo-L-gulonate reductase (EC 1.1.1.130), encoded by ECSE_3851. Rhea 21927, 21925; KEGG R02637; MetaNetX MNXR97688.
- 3-Dehydro-L-gulonate + ATP → 3-keto-L-gulonate-6-phosphate + ADP + H+ in the cytosol. 3-keto-L-gulonate kinase (EC 2.7.1.53), encoded by ECSE_3856. Rhea 28222, 28223; KEGG R07127; MetaNetX MNXR94909.
- D-Mannonate → 2-Dehydro-3-deoxy-D-gluconate + H2O in the cytosol. D-mannonate hydrolyase (EC 4.2.1.8), encoded by ECSE_4595. Rhea 20098, 20097; KEGG R05606; MetaNetX MNXR138624.
- 2-Oxobutanoate + Coenzyme A → Formate + Propanoyl-CoA in the cytosol. 2-Oxobutanoate formate lyase (EC 2.3.1.54), encoded by ((ECSE_0961 and ECSE_0962) and ECSE_2868) or (ECSE_0961 and ECSE_0962) or (ECSE_0961 and ECSE_3398). Rhea 28055, 28056; KEGG R06987; MetaNetX MNXR102135.
- Formyl-CoA(4-) + Oxalate ⇌ Formate + Oxalyl-CoA in the cytosol. Formyl-CoA Transferase (EC 2.8.3.16), encoded by ECSE_2671. Rhea 16546, 16545; KEGG R07290; MetaNetX MNXR99616.
- H+ + Oxalyl-CoA → CO2 + Formyl-CoA(4-) in the cytosol. Oxalyl-CoA decarboxylase (EC 4.1.1.8), encoded by ECSE_2670. Rhea 19335, 19336; KEGG R01908; MetaNetX MNXR102239.
- 2-Phosphoglycolate + H2O → Glycolate + Phosphate in the cytosol. Phosphoglycolate phosphatase (EC 3.1.3.18), encoded by ECSE_3646. Rhea 14369, 14371; KEGG R01334; MetaNetX MNXR102543.
- Glycolate + Ubiquinone-8 → Glyoxylate + Ubiquinol-8 in the cytosol. Glycolate oxidase, encoded by ECSE_3257 and ECSE_3255 and ECSE_3256. MetaNetX MNXR100339.
- Glycolate + Menaquinone 8 → Glyoxylate + Menaquinol 8 in the cytosol. Glycolate oxidase, encoded by ECSE_3257 and ECSE_3255 and ECSE_3256. MetaNetX MNXR100340.
- 2-Demethylmenaquinone 8 + Glycolate → 2-Demethylmenaquinol 8 + Glyoxylate in the cytosol. Glycolate oxidase, encoded by ECSE_3257 and ECSE_3255 and ECSE_3256. MetaNetX MNXR100341.
- 6 H2O + Myo-Inositol hexakisphosphate → Myo-Inositol + 6 Phosphate in the periplasm. Phytase (periplasm), encoded by ECSE_1042. MetaNetX MNXR102659.
- 2-Deoxy-D-ribose 1-phosphate ⇌ 2-Deoxy-D-ribose 5-phosphate in the cytosol. Phosphopentomutase 2 (deoxyribose) (EC 5.4.2.7), encoded by ECSE_4658. Rhea 25208, 27660; KEGG R02749; MetaNetX MNXR103116.
- 2-Deoxy-D-ribose 5-phosphate → Acetaldehyde + Glyceraldehyde 3-phosphate in the cytosol. Deoxyribose-phosphate aldolase (EC 4.1.2.4), encoded by ECSE_4656. Rhea 12823, 12822; KEGG R01066; MetaNetX MNXR97787.
- H+ + Nicotinamide adenine dinucleotide - reduced + O2 + Phenylpropanoate → Cis-3-(3-carboxyethyl)-3,5-cyclohexadiene-1,2-diol + Nicotinamide adenine dinucleotide in the cytosol. Phenylpropanoate Dioxygenase (EC 1.14.12.19), encoded by ECSE_2825 and ECSE_2826 and ECSE_2827 and ECSE_2829. Rhea 20359, 20357; MetaNetX MNXR103134.
- Cis-3-(3-carboxyethyl)-3,5-cyclohexadiene-1,2-diol + Nicotinamide adenine dinucleotide → 3-(2,3-Dihydroxyphenyl)propanoate + H+ + Nicotinamide adenine dinucleotide - reduced in the cytosol. 2,3-dihydroxyphenylpropionate dehydrogenase (EC 1.3.1.87), encoded by ECSE_2828. Rhea 25065, 25062; MetaNetX MNXR97434.
- L-Rhamnose ⇌ L-Rhamnulose in the cytosol. L-rhamnose isomerase (EC 5.3.1.14), encoded by ECSE_4191. Rhea 23161, 23163; KEGG R02437; MetaNetX MNXR104038.
- ATP + L-Rhamnulose → ADP + H+ + L-Rhamnulose 1-phosphate in the cytosol. Rhamnulokinase (EC 2.7.1.5), encoded by ECSE_4192. Rhea 20119, 20117; KEGG R03014; MetaNetX MNXR104039.
- ATP + Alpha-D-Ribose 1-phosphate → ADP + H+ + D-Ribose 1,5-bisphosphate in the cytosol. Ribose 1-phosphokinase, no gene assigned. Rhea 29776, 29775; MetaNetX MNXR103408.
- ATP + D-Ribose 1,5-bisphosphate → ADP + 5-Phospho-alpha-D-ribose 1-diphosphate in the cytosol. Ribose-1,5-bisphosphokinase (EC 2.7.4.23), encoded by ECSE_4393. Rhea 20110, 20111; KEGG R06836; MetaNetX MNXR103407.
- H2O + Alpha-D-Ribose 5-phosphate → Phosphate + D-Ribose in the periplasm. Ribose 5-phosphate phosphatase, encoded by ECSE_4349. MetaNetX MNXR103410.
- L-tartrate → H2O + Oxaloacetate in the cytosol. L(+)-tartrate dehydratase (EC 4.2.1.32), encoded by ECSE_3342 and ECSE_3343. Rhea 15413, 15416; KEGG R00339; MetaNetX MNXR104718.
- 2-Oxoglutarate + O2 + Taurine → Aminoacetaldehyde + CO2 + H+ + Sulfite + Succinate in the cytosol. Taurine dioxygenase (EC 1.14.11.17), encoded by ECSE_0390. Rhea 15909, 15910; KEGG R05320; MetaNetX MNXR104730.
- H2O + UDP-N-acetyl-D-galactosamine → N-Acetyl-D-galactosamine 1-phosphate + 2 H+ + UMP in the periplasm. UDP-N-acetyl-D-galactosamine pyrophosphohydrolase (periplasm) (EC 3.6.1.45), encoded by ECSE_0505. MetaNetX MNXR105017.
- N-Acetyl-D-galactosamine 1-phosphate + H2O → N-Acetyl-D-galactosamine + Phosphate in the periplasm. N-acetyl-D-galactosamine 1-phosphatase (periplasm) (EC 3.1.3.10), no gene assigned. MetaNetX MNXR95233.
- H2O + UDP-N-acetyl-D-glucosamine → N-Acetyl-D-glucosamine 1-phosphate + 2 H+ + UMP in the periplasm. UDP-N-acetyl-D-glucosamine pyrophosphohydrolase (periplasm) (EC 3.6.1.45), encoded by ECSE_0505. MetaNetX MNXR105020.
- N-Acetyl-D-glucosamine 1-phosphate + H2O → N-Acetyl-D-glucosamine + Phosphate in the periplasm. N-acetyl-D-glucosamine 1-phosphatase (periplasm) (EC 3.1.3.10), no gene assigned. MetaNetX MNXR95245.
- H2O + Uridine → D-Ribose + Uracil in the cytosol. Uridine hydrolase (EC 3.2.2.3), encoded by ECSE_2430 or ECSE_0721 or ECSE_0028. Rhea 15580, 15578; KEGG R01080; MetaNetX MNXR105161.
- H2O + UDPgalactose → Alpha-D-Galactose 1-phosphate + 2 H+ + UMP in the periplasm. UDPgalactose pyrophosphohydrolase (EC 3.6.1.45), encoded by ECSE_0505. MetaNetX MNXR105060.
- Alpha-D-Galactose 1-phosphate + H2O → D-Galactose + Phosphate in the periplasm. D-galactose 1-phosphatase (EC 3.1.3.94), encoded by ECSE_1064. Rhea 29316, 29317; KEGG R10622; MetaNetX MNXR99922.
- H2O + UDPglucose → D-Glucose 1-phosphate + 2 H+ + UMP in the periplasm. UDPglucose pyrophosphohydrolase (EC 3.6.1.8, 3.6.1.45, 3.6.1.9), encoded by ECSE_0505. Rhea 29558, 29557; KEGG R00287; MetaNetX MNXR143430.
- H2O + UDP-D-glucuronate → D-Glucuronate 1-phosphate + 2 H+ + UMP in the periplasm. UDP-D-glucuronate pyrophosphohydrolase (periplasm), encoded by ECSE_0505. Rhea 29562, 29559; MetaNetX MNXR105055.
- D-Glucuronate 1-phosphate + H2O → D-Glucuronate + Phosphate in the periplasm. Glucuronate 1-phosphate phosphatase (periplasm), no gene assigned. MetaNetX MNXR100480.
- D-Xylose ⇌ D-Xylulose in the cytosol. Xylose isomerase (EC 5.3.1.5), encoded by ECSE_3839. Rhea 22818, 22816; KEGG R01432; MetaNetX MNXR105253.
- ATP + D-Xylulose → ADP + H+ + D-Xylulose 5-phosphate in the cytosol. Xylulokinase (EC 2.7.1.17), encoded by ECSE_0063 or ECSE_3838. Rhea 10966, 10965; KEGG R01639; MetaNetX MNXR105255.
- H2O + Trehalose → 2 D-Glucose in the periplasm. Alpha,alpha-trehalase (periplasm) (EC 3.2.1.28), encoded by ECSE_1245. Rhea 20868, 20869; KEGG R00010, R06103; MetaNetX MNXR95163.
- ATP + D-Tagatose-1-phosphate → ADP + H+ + D-Tagatose 1,6-biphosphate in the cytosol. D Tagatose 1 phosphate kinase, encoded by ECSE_1892. MetaNetX MNXR104664.
- Chitobiose-6-phosphate + H2O → N-Acetyl-D-glucosamine 6-phosphate + N-Acetyl-D-glucosamine in the cytosol. Chitobiose-6-phosphate hydrolase, encoded by ECSE_1904. MetaNetX MNXR96671. Closed in the default model.
- 2-Hydroxyhepta-2-4-dienedioate + H2O → 2,4-Dihydroxyhept-2-enedioate in the cytosol. 2hh24dd hydratase, encoded by ECSE_4625. MetaNetX MNXR137939.
- 2-Hydroxyhepta-2-4-dienedioate + H2O ⇌ 2,4-Dihydroxyhept-2-enedioate in the cytosol. 2hh24dd hydratase, encoded by ECSE_4625. MetaNetX MNXR137939.
- D Arabinose ⇌ D-Ribulose in the cytosol. L-fucose isomerase (EC 5.3.1.3), encoded by ECSE_3062. Rhea 13849, 13852; KEGG R01577; MetaNetX MNXR95909.
- N Acetyl D galactosamine 6 phosphate → D-Tagatose 6-phosphate in the cytosol. Galactosamine-6-phosphate isomerase, encoded by ECSE_3427. MetaNetX MNXR95235.
- H2O + Sucrose → D-Fructose + D-Glucose in the cytosol. Sucrose hydrolyzing enzyme (EC 3.2.1.26, 3.2.1.10, 2.4.1.9, 2.4.1.10, 3.2.1.48, 3.2.1.20, 2.4.1.4), encoded by ECSE_2660. KEGG R06087, R00801; MetaNetX MNXR104638.
- H2O + Salicin → 2-(Hydroxymethyl)phenol + D-Glucose in the cytosol. Salicin hydrolase (EC 3.2.1.21), encoded by ECSE_1623. MetaNetX MNXR104263.
- Cellobiose 6 phosphate → D-Glucose 6-phosphate + D-Glucose in the cytosol. Cellobiose hydrolase (EC 3.2.1.86), encoded by ECSE_1623. KEGG R06112, R00839; MetaNetX MNXR96758.
- Cellobiose → 2 D-Glucose in the cytosol. Cellobiose hydrolase (EC 3.2.1.21, 3.2.1.74), encoded by ECSE_1623. KEGG R00306, R06104; MetaNetX MNXR96241.
- Gamma-glutamyl-gamma-butyraldehyde + H2O + Nicotinamide adenine dinucleotide phosphate ⇌ Gamma-glutamyl-gamma aminobutyric acid + 2 H+ + Nicotinamide adenine dinucleotide phosphate - reduced in the cytosol. Gamma-glutamyl-gamma aminobutyric acid dehydrogenase (EC 1.2.1.-), encoded by ECSE_1352. Rhea 28410, 28412; KEGG R07418; MetaNetX MNXR100113.
- Gamma-glutamyl-gamma aminobutyric acid + H2O → 4-Aminobutanoate + L-Glutamate in the cytosol. Gamma-glutamyl-gamma-aminobutyric acid hydrolase (EC 3.5.1.94), encoded by ECSE_1350. Rhea 19740, 19739; KEGG R07419; MetaNetX MNXR100114.
- ATP + L-Glutamate + Putrescine → ADP + Gamma-glutamyl-putrescine + H+ + Phosphate in the cytosol. Gamma glutamyl putrescine synthase (EC 6.3.1.11), encoded by ECSE_1349. MetaNetX MNXR100132.
- Gamma-glutamyl-putrescine + H2O + O2 → Gamma-glutamyl-gamma-butyraldehyde + Hydrogen peroxide + Ammonium in the cytosol. Gamma glutamyl putrescine oxidase, encoded by ECSE_1353. MetaNetX MNXR100131.